# Chloride intracellular channel protein 5 (gene CLIC5, UniProt P35526, BMDBP01856)

Organism: Bos taurus
Type: enzyme
EC: 1.8.-.-
General function: Involved in chloride ion binding
Specific function: Required for normal hearing. It is necessary for the formation of stereocilia in the inner ear and normal development of the organ of Corti. Can insert into membranes and form poorly selective ion channels that may also transport chloride ions. May play a role in the regulation of transepithelial ion absorption and secretion. Is required for the development and/or maintenance of the proper glomerular endothelial cell and podocyte architecture (By similarity).

## Associated metabolites
Chlorine